# HSPA1A
Type: protein
Organism: Homo sapiens
Identifier: P0DMV8
Protein name: Heat shock 70 kDa protein 1A

Targets:
1. HSPA1A down-regulates MAPK8 (indirect). PMID 16172114
2. HSPA1A stabilizes FLCN by binding. PMID 27353360
3. HSPA1A stabilizes NOD2 by binding. PMID 24790089
4. HSPA1A stabilizes PACRG by binding. PMID 12150907
5. HSPA1A destabilizes ACOT4 by binding. PMID 33148467
6. HSPA1A down-regulates APAF1 by binding. PMID 10934467
7. HSPA1A down-regulates NR3C1 by binding. PMID 21730050
8. HSPA1A up-regulates the quantity of ENPP1 by post transcriptional regulation. PMID 19083193
9. HSPA1A up-regulates the activity of GSTA4 by relocalization; target modified by phosphorylation:Thr193;Ser189. PMID 21929724